Dihydro-3-coumaric acid (cpd08304) in ModelSEED biochemistry

formula C9H9O3, charge -1, mass 165.0; SMILES O=C([O-])CCc1cccc(O)c1; InChIKey QVWAEZJXDYOKEH-UHFFFAOYSA-M

Synonyms: 3-(3-Hydroxy-phenyl)-propanoic acid; 3-(3-Hydroxyphenyl)propanoate; 3-(3-Hydroxyphenyl)propanoic acid; 3-(3-hydroxy-phenyl)propionate; 3-(3-hydroxyphenyl)propanoate; 3-(3-hydroxyphenyl)propanoic acid; 3-(3-hydroxyphenyl)propionate; 3-(3-hydroxyphenyl)propionic acid

KEGG C11457; MetaCyc 3-HYDROXYPHENYL-PROPIONATE; ChEBI 57277; BiGG 3hpppn

Formed in:
- Phenylpropanoate => Dihydro-3-coumaric acid (rxn04595)
- H+ [outside] + Dihydro-3-coumaric acid [outside] <=> H+ [inside] + Dihydro-3-coumaric acid [inside] (rxn08725)
- Dihydro-3-coumaric acid [inside] <=> Dihydro-3-coumaric acid [outside] (rxn08726)
Consumed in:
- NADH + O2 + H+ + Dihydro-3-coumaric acid => H2O + NAD + 2,3-Dihydroxyphenylpropanoate (rxn04601, EC 1.14.13.127)
- Dihydro-3-coumaric acid + G6201-MONOMER <=> MONOMER0-1441 (rxn28631)